Possible Homo sapiens genes, matched automatically to the figure's text: HDAC2, E2F4, CDK2, CDK11B, CDK20, E2F6, SIRT2, RBL1, CDKL2, CDKL4, E2F8, E2F7, SIRT6, SIRT7, HDAC6, HDAC5, CDKL1, E2F1, CDK13, E2F3, SIRT4, CDK19, CDK4, SIRT5, CDKN2A, CDK3, SIRT3, HDAC4, E2F5, CDK9, CDK10, E2F2, HDAC7, HDAC8, HDAC10, HDAC3, HDAC9, SIRT1, CDK11A, CDK15, CDKL3, CDK1, CDK5, HDAC11, CDK7, CDK16, CDK12, CDK8, CDK6, HDAC1, CDK18, CDK17, CDKL5, CDK14

Caption: Regulation of G1/S transition by the E2F/pRb pathway. A. During G0 and early G1 phases, hypophosphorylated pRb family proteins form transcriptional repressor complexes that also contain histone deacetylace (HDAC) activity. B. Mitogenic stimulation activates cyclin D/cdk4 and/or cyclin D/cdk6 activity, resulting in pRb protein phosphorylation. Cyclin D/cdk complexes can be negatively regulated by cdk inhibitors (p15, p16, p18 and p19). C. Phosphorylation of pRb family proteins results in their dissociation from E2F factors, which, in turn allows activation of transcription by E2F. Some activator E2F complexes also contain hitone acetylase activitiy. E2F activation results in transcription of a variety of genes, including those encoding enzymes necessary for DNA replication and repair.
Paper: Signalling In The Epidermis: The E2f Cell Cycle Regulatory Pathway In Epidermal Morphogenesis, Regeneration And Transformation. Iordanka A. Ivanova, et al. Int J Biol Sci. 2005;1(2):87-95. PMC1142216, F3
Pathway figure: Regulation of G1/S transition by the E2F/pRb pathway
